SNR6 (SGD:S000006494)
GO-CAM causal activity model. Organism: Saccharomyces cerevisiae S288C.

Annotated activities:
- SNR6 acts in mRNA cis splicing, via spliceosome [PMID 9570316]
- SNR6 acts in mRNA 5'-splice site recognition [PMID 9701283]
- SNR6 acts in spliceosome conformational change to release U4 (or U4atac) and U1 (or U11) [PMID 17925343]
- SNR6 acts in generation of catalytic spliceosome for second transesterification step [PMID 22408182]
- SNR6 acts in mRNA splicing, via spliceosome [PMID 24196718]
- SNR6 has snRNA binding; input SNR14 [PMID 2440583]
Other statements:
- SNR6 (part of U4/U6 x U5 tri-snRNP complex) [PMID 10377396]
- SNR6 (part of U4/U6 x U5 tri-snRNP complex) [PMID 10449419]
- SNR6 (part of U6 snRNP) [PMID 11720284]